Text mining of the figure suggests these Homo sapiens genes: ERBB2, MAPK1, MAPK3, MAPK8, WNT16, MAPK14, ACTG2, EGFR, WNT7B, MAPK11, ERBB4, TGFB3, MAPK9, WNT8A, ERBB3, WNT7A, ACTG1, WNT8B, WNT10B, TGFB2, TGFB1, WNT3A, PPARD, WNT4, WNT11, WNT1, MAPK10, PPARG, MAPK13, MAPK12, PPARA, WNT2, WNT3, WNT5A, WNT2B, WNT5B, WNT10A, WNT9B, WNT6, ACTC1, ACTA1, WNT9A, ACTB, ACTA2

Caption: C. burnetii-interacting host proteins are present in interconnected Kyoto Encyclopedia of Genes and Genomes (KEGG) pathways with the potential to affect multiple cellular processes of the host. The pathways are grouped into five major categories: RNA processing, protein processing, degradation pathways, signaling (including signaling events related to the immune response), and metabolism. The size of a star indicates the number of targeted host proteins in each pathway. ECM, extracellular matrix; ER, endoplasmic reticulum; ErbB, erythroblastic leukemia viral oncogene; ESCRT, endosomal sorting complexes required for transport; MAPK, mitogen-activated protein kinase; NOD, nucleotide-binding oligomerization domain; PIK3, phosphatidylinositol-3-kinases; TCA, tricarboxylic acid; TGF, transforming growth factor.
Paper: Mechanisms of action of Coxiella burnetii effectors inferred from host-pathogen protein interactions. Anders Wallqvist, et al. PLoS One. 2017;12(11):e0188071. PMC5703456, F3
Pathway figure: Action of Coxiella burnetii effectors inferred from host-pathogen protein interactions
